MNXR172244: 3-O-alpha-D-glucosyl-L-rhamnose phosphorylase

Reaction: beta-D-glucose 1-phosphate (MNXM1106066) + L-rhamnose (MNXM733619) = 3-O-alpha-D-glucosyl-L-rhamnose (MNXM819697) + phosphate (MNXM9)
Mass and charge balanced.
EC numbers: 2.4.1.282 (3-O-alpha-D-glucosyl-L-rhamnose phosphorylase)

The same reaction in each source database:
- SABIO-RK 14359: beta-D-Glucose 1-phosphate + L-Rhamnose = Phosphate + 3-O-alpha-D-Glucopyranosyl-L-rhamnose
